RHEA:84803: 3R-hydroxy-(6Z,9Z,12Z,15Z)-octadecatetraenoyl-CoA + NAD(+) = 3-oxo-(6Z,9Z,12Z,15Z)-octadecatetraenoyl-CoA + NADH + H(+)

Left side:
- 3R-hydroxy-(6Z,9Z,12Z,15Z)-octadecatetraenoyl-CoA [(3R,6Z,9Z,12Z,15Z)-3-hydroxyoctadecatetraenoyl-CoA(4−)]: CHEBI:144032; formula C39H58N7O18P3S, charge -4; SMILES CC/C=C\C/C=C\C/C=C\C/C=C\CC[C@@H](O)CC(=O)SCCNC(=O)CCNC(=O)[C@H](O)C(C)(C)COP(=O)([O-])OP(=O)([O-])OC[C@H]1O[C@@H](n2cnc3c(N)ncnc32)[C@H](O)[C@@H]1OP(=O)([O-])[O-]
- NAD(+) [NAD(1−)]: CHEBI:57540; formula C21H26N7O14P2, charge -1; SMILES NC(=O)c1ccc[n+]([C@@H]2O[C@H](COP(=O)([O-])OP(=O)([O-])OC[C@H]3O[C@@H](n4cnc5c(N)ncnc54)[C@H](O)[C@@H]3O)[C@@H](O)[C@H]2O)c1
Right side:
- 3-oxo-(6Z,9Z,12Z,15Z)-octadecatetraenoyl-CoA [3-oxo-(6Z,9Z,12Z,15Z)-octadecatetraenoyl-CoA(4−)]: CHEBI:233746; formula C39H56N7O18P3S, charge -4; SMILES CC/C=C\C/C=C\C/C=C\C/C=C\CCC(=O)CC(=O)SCCNC(=O)CCNC(=O)[C@H](O)C(C)(C)COP(=O)([O-])OP(=O)([O-])OC[C@H]1O[C@@H](n2cnc3c(N)ncnc32)[C@H](O)[C@@H]1OP(=O)([O-])[O-]
- NADH [NADH(2−)]: CHEBI:57945; formula C21H27N7O14P2, charge -2; SMILES NC(=O)C1=CN([C@@H]2O[C@H](COP(=O)([O-])OP(=O)([O-])OC[C@H]3O[C@@H](n4cnc5c(N)ncnc54)[C@H](O)[C@@H]3O)[C@@H](O)[C@H]2O)C=CC1
- H(+) [hydron]: CHEBI:15378; formula H, charge 1; SMILES [H+]
Reaction SMILES (left to right): CC/C=C\C/C=C\C/C=C\C/C=C\CC[C@@H](O)CC(=O)SCCNC(=O)CCNC(=O)[C@H](O)C(C)(C)COP(=O)([O-])OP(=O)([O-])OC[C@H]1O[C@@H](N2C=NC3=C2N=CN=C3N)[C@H](O)[C@@H]1OP(=O)([O-])[O-].NC(=O)C1=CC=C[N+]([C@@H]2O[C@H](COP(=O)([O-])OP(=O)([O-])OC[C@H]3O[C@@H](N4C=NC5=C4N=CN=C5N)[C@H](O)[C@@H]3O)[C@@H](O)[C@H]2O)=C1>>CC/C=C\C/C=C\C/C=C\C/C=C\CCC(=O)CC(=O)SCCNC(=O)CCNC(=O)[C@H](O)C(C)(C)COP(=O)([O-])OP(=O)([O-])OC[C@H]1O[C@@H](N2C=NC3=C2N=CN=C3N)[C@H](O)[C@@H]1OP(=O)([O-])[O-].NC(=O)C1=CN([C@@H]2O[C@H](COP(=O)([O-])OP(=O)([O-])OC[C@H]3O[C@@H](N4C=NC5=C4N=CN=C5N)[C@H](O)[C@@H]3O)[C@@H](O)[C@H]2O)C=CC1.[H+]
Status: preliminary, chemically balanced.
Comment: Inferred from experimental evidence in parent RHEA:78935.
Specific form of: a long-chain (3R)-hydroxyacyl-CoA + NAD(+) = a long-chain 3-oxo-fatty acyl-CoA + NADH + H(+) (RHEA:78935)

Enzymes curated in Swiss-Prot (3 proteins, 3 organisms):
- Homo sapiens (Human): HSD17B4, Peroxisomal multifunctional enzyme type 2 (P51659; physiological direction left-to-right; curator inference; PMID:15060085)
- Mus musculus (Mouse): Hsd17b4, Peroxisomal multifunctional enzyme type 2 (P51660; physiological direction left-to-right; by similarity)
- Rattus norvegicus (Rat): Hsd17b4, Peroxisomal multifunctional enzyme type 2 (P97852; physiological direction left-to-right; by similarity)

Literature: PMID:35951481
